Regulon: NagC regulon
Organism: Erwinia amylovora ATCC 49946
Source: RegPrecise 3
Regulator type: Transcription factor
Regulation mode: repressor (activator)
Size: 5 genes in 2 operons
Method: comparative genomics reconstruction; positions are relative to the first gene's start codon
Biological process: N-acetylglucosamine utilization
Effector: N-acetylglucosamine-6-phosphate
Regulator family: ROK
Regulator locus tag: EAM_1145
Regulog: NagC - Enterobacteriales

Regulated operons:
Operon nagE
  Sites: GATTTTTTGAATCATAAAATAAG at -226 (score 4.8); ATTAATTTGCTGTACGAATTTAT at -132 (score 5.4)
  nagE (EAM_1148): PTS system, N-acetylglucosamine-specific IIABC component
Operon nagB-nagA-nagC-nagD
  Sites: ATAAATTCGTACAGCAAATTAAT at -225 (score 5.4); CTTATTTTATGATTCAAAAAATC at -131 (score 4.8)
  nagB (EAM_1147): Glucosamine-6-phosphate deaminase (EC 3.5.99.6)
  nagA (EAM_1146): N-acetylglucosamine-6-phosphate deacetylase (EC 3.5.1.25)
  nagC (EAM_1145): N-acetylglucosamine-6P-responsive transcriptional repressor NagC, ROK family
  nagD (EAM_1144): Phosphatase NagD predicted to act in N-acetylglucosamine utilization subsystem
